MNXR167232: reaction in the MetaNetX namespace

Reaction: malonyl-CoA (MNXM1106093) + (21Z,24Z,27Z,30Z)-hexatriacontatetraenoyl-CoA (MNXM145951) + H(+) (MNXM1) = CO2 (MNXM13) + 3-oxo-(23Z,26Z,29Z,32Z)-octatriacontatetraenoyl-CoA (MNXM146101) + CoA (MNXM727276)
Mass and charge balanced.
Compounds:
- malonyl-CoA (MNXM1106093; chebi:57384), C24H33N7O19P3S, charge -5, SMILES CC(C)(COP(=O)([O-])OP(=O)([O-])OC[C@H]1O[C@@H](N2C=NC3=C2N=CN=C3N)[C@H](O)[C@@H]1OP(=O)([O-])[O-])[C@@H](O)C(=O)NCCC(=O)NCCSC(=O)CC(=O)[O-]
- (21Z,24Z,27Z,30Z)-hexatriacontatetraenoyl-CoA (MNXM145951; chebi:74293), C57H94N7O17P3S, charge -4, SMILES CCCCC/C=C\C/C=C\C/C=C\C/C=C\CCCCCCCCCCCCCCCCCCCC(=O)SCCNC(=O)CCNC(=O)[C@H](O)C(C)(C)COP(=O)([O-])OP(=O)([O-])OC[C@H]1O[C@@H](N2C=NC3=C2N=CN=C3N)[C@H](O)[C@@H]1OP(=O)([O-])[O-]
- H(+) (MNXM1; mnx:PROTON), H, charge 1, SMILES [H+]
- CO2 (MNXM13; chebi:16526), CO2, charge 0, SMILES O=C=O
- 3-oxo-(23Z,26Z,29Z,32Z)-octatriacontatetraenoyl-CoA (MNXM146101; chebi:74294), C59H96N7O18P3S, charge -4, SMILES CCCCC/C=C\C/C=C\C/C=C\C/C=C\CCCCCCCCCCCCCCCCCCCC(=O)CC(=O)SCCNC(=O)CCNC(=O)[C@H](O)C(C)(C)COP(=O)([O-])OP(=O)([O-])OC[C@H]1O[C@@H](N2C=NC3=C2N=CN=C3N)[C@H](O)[C@@H]1OP(=O)([O-])[O-]
- CoA (MNXM727276; chebi:57287), C21H32N7O16P3S, charge -4, SMILES CC(C)(COP(=O)([O-])OP(=O)([O-])OC[C@H]1O[C@@H](N2C=NC3=C2N=CN=C3N)[C@H](O)[C@@H]1OP(=O)([O-])[O-])[C@@H](O)C(=O)NCCC(=O)NCCS

The same reaction in each source database:
- Rhea 36927: (21Z,24Z,27Z,30Z)-hexatriacontatetraenoyl-CoA + malonyl-CoA + H(+) = 3-oxo-(23Z,26Z,29Z,32Z)-octatriacontatetraenoyl-CoA + CO2 + CoA
